NOTCH1 overexpression
KEGG variant 4851v1, Homo sapiens
Type: 
Gene: NOTCH1  notch receptor 1

## Variations
* overexpression

## Networks
* NOTCH signaling (cancer) (nt06216)
* Breast cancer (nt06270)

## Diseases
* Breast cancer (H00031)

## References
* Rangel MC et al. Developmental signaling pathways regulating mammary stem cells and contributing to the etiology of triple-negative breast cancer. Breast Cancer Res Treat 156:211-26 (2016) doi:10.1007/s10549-016-3746-7
* Jamdade VS et al. Therapeutic targets of triple-negative breast cancer: a review. Br J Pharmacol 172:4228-37 (2015) doi:10.1111/bph.13211
* Karamboulas C and Ailles L. Developmental signaling pathways in cancer stem cells of solid tumors. Biochim Biophys Acta 1830:2481-95 (2013) doi:10.1016/j.bbagen.2012.11.008
